Clomiphene
Homo sapiens, Comparative Toxicogenomics Database, MeSH D002996

Clomiphene results in decreased expression of mRNA:
- ABHD2, CA12, CCND1, CXCL12, EGR3, FOXC1, JAK2, MYB, MYBL1, NMRK1, OLFM1, PDZK1, PRSS23, PTGES, RBBP8, RCL1, RET, SGK1, SGK3, SIAH2, SMOX, SVIL, TFAP2C (PMID 26865669)

Clomiphene results in increased expression of mRNA:
- CCNG2, EFNA1, ID3, KYNU, PIK3R3, SSBP2, TFAP2A, TFPI (PMID 26865669)
- LIF (PMID 21851939)

Clomiphene binds to protein:
- ESR1 (PMID 15521089)
- ESR2 (PMID 12224631)
- SHBG (PMID 25349334)

Clomiphene results in increased expression of protein:
- F3 (PMID 25569083)
- FSHB (PMID 1915937)
- PGR (PMID 15749485)

Clomiphene results in decreased activity of protein:
- CYP1A1, CYP1B1 (PMID 33814510)

Clomiphene results in decreased expression of protein:
- DKK1 (PMID 21851939)
- ITGB3 (PMID 15749485)

Clomiphene results in increased secretion of protein:
- LHB (PMID 3891423)

Clomiphene results in increased activity of protein:
- NR1I2 (PMID 25455453)

Clomiphene affects the localization of protein:
- PRKCE (PMID 9714066)

Interactions in context:
- Clomiphene binds to and results in decreased activity of AR protein (PMID 25752796)
- Clomiphene inhibits the reaction [[6-fluorotestosterone co-treated with Norgestrel] binds to and results in increased activity of AR protein] (PMID 33049310)
- [Clomiphene results in increased activity of NR1I2 protein] which results in increased expression of CYP3A4 mRNA (PMID 25455453)
- Clomiphene binds to and results in decreased activity of ESR1 protein (PMID 25012808, 25752796, 26865669)
- Clomiphene inhibits the reaction [16 alpha-iodoestradiol binds to ESR1 protein] (PMID 9048584)
- Clomiphene promotes the reaction [ESR1 protein alternative form binds to ESR1 protein alternative form] (PMID 19233257)
- Clomiphene binds to and results in decreased activity of ESR2 protein (PMID 25752796)
- F5 gene polymorphism affects the susceptibility to Clomiphene (PMID 19371211)
- Clomiphene promotes the reaction [Alcohols results in increased expression of FSHB protein] (PMID 8590623)
- Clomiphene inhibits the reaction [Estradiol promotes the reaction [GNRH1 protein results in increased secretion of PRL protein]] (PMID 17054466)
- Clomiphene inhibits the reaction [IYD protein results in increased metabolism of Monoiodotyrosine] (PMID 33352258)
- Clomiphene promotes the reaction [Alcohols results in increased expression of LHB protein] (PMID 8590623)
- PRL protein inhibits the reaction [Clomiphene results in increased secretion of LHB protein] (PMID 3891423)
- Clomiphene binds to and results in increased activity of NR1I2 protein (PMID 33049310)
- Clomiphene binds to and results in decreased activity of PGR protein (PMID 25752796)
- Clomiphene inhibits the reaction [Estradiol results in increased secretion of PRL protein] (PMID 17054466)
- Clomiphene binds to and results in increased activity of THRA protein (PMID 33049310)
- Clomiphene binds to and results in increased activity of THRB protein (PMID 33049310)

Effects on cell and tissue processes:
- Clomiphene results in increased apoptotic process, in Breast, Cell Line, Tumor (PMID 9714066)
- Clomiphene inhibits the reaction [Estradiol results in increased cell population proliferation], in MCF-7 Cells (PMID 24213142)
- Clomiphene affects regulation of intracellular estrogen receptor signaling pathway, in MCF-7 Cells (PMID 26865669)
- Clomiphene affects the reaction [Oxygen deficiency results in increased stress granule assembly], in Brain, Cell Line, Tumor (PMID 33203845)
- Clomiphene results in decreased stress granule disassembly, in Brain, Cell Line, Tumor (PMID 33203845)
